# UraR regulon

Organism: Burkholderia phymatum STM815
Source: RegPrecise 3
Regulator type: Transcription factor
Size: 7 genes in 1 operons
Method: comparative genomics reconstruction; positions are relative to the first gene's start codon

Regulated operons:
Operon uraR-pbuT-hyuE-COG0726-uraO-allC-allA
  Sites: TTTGTCGACAAA at -198 (score 5.2); ATTGTTGACAAT at -56 (score 5.2)
  uraR (Bphy_1303): Predicted transcriptional regulator for pyrimidine utilization, GntR family
  pbuT (Bphy_1302): Xanthine/uracil permease
  hyuE (Bphy_1301): Hydantoin racemase (EC 5.1.99.-)
  COG0726 (Bphy_1300): putative polysaccharide deacetylase family protein
  uraO (Bphy_1299): Urate oxidase (EC 1.7.3.3)
  allC (Bphy_1298): Allantoicase (EC 3.5.3.4)
  allA (Bphy_1297): Ureidoglycolate hydrolase (EC 3.5.3.19)

Biological process: Pyrimidine utilization
Effector: Uracil
Regulator family: GntR/Others
Regulator locus tag: Bphy_1303
Regulog: UraR - Burkholderia
